Olfr169 (MGI:MGI:3030003)
GO-CAM causal activity model. Organism: Mus musculus.

Annotated activities:
- Or2aj4 acts causally upstream of or within G protein-coupled receptor signaling pathway [sequence alignment: PMID 14611657]
- Or2aj4 acts causally upstream of or within sensory perception of smell [sequence alignment: PMID 14611657]
- Or2aj4 has olfactory receptor activity [sequence alignment: PMID 14611657]
Other statements:
- Or2aj4 (located in membrane) [sequence alignment: PMID 14611657]